SWI/SNF complex component SNF6
KEGG ortholog K11773
Symbol: SNF6

Functional classification:
  KEGG Orthology (KO) > Brite Hierarchies > Protein families: genetic information processing > Transcription machinery
  KEGG Orthology (KO) > Brite Hierarchies > Protein families: genetic information processing > Chromosome and associated proteins
  Transcription machinery > Eukaryotic type > RNA polymerase II system > Coactivators > SWI/SNF complex
  Chromosome and associated proteins > Eukaryotic type > Chromatin remodeling factors > SWI/SNF complex

Genes in model organisms:
  Saccharomyces cerevisiae (budding yeast): SNF6

References:
  Estruch F and Carlson M. SNF6 encodes a nuclear protein that is required for expression of many genes in Saccharomyces cerevisiae. Mol Cell Biol 10:2544-53 (1990) PMID:2188093
